GTPase-activating protein SAC7 (SAC7, UniProt P17121)

Organism: Saccharomyces cerevisiae S288C

Regulation
GTPase-activating protein SAC7 inhibits (-) GTP-binding protein RHO1

Function
GTPase activating protein (GAP) for Rho1p; regulator of a Tor2p-mediated, Rho1p GTPase switch that controls organization of the actin cytoskeleton; negative regulator of the RHO1-PKC1-MAPK cell integrity (CWI) and membrane fluidity homeostasis signaling pathways; potential Cdc28p substrate; SAC7 has a paralog, BAG7, that arose from the whole genome duplication. - Yeast Genome